Organism: Homo sapiens
EC: 3.2.2.6

Reactions catalysed
Niacinamide + Phosphate + Adenosine diphosphate ribose <=> NADP + Water
Niacinamide + Adenosine diphosphate ribose <=> NAD + Water

Function
Synthesizes cyclic ADP-ribose, a second messenger that elicits calcium release from intracellular stores. May be involved in pre-B-cell growth.

Enzyme or complex: ADP-ribosyl cyclase 2 (BST1, UniProt Q10588)